A biochemical reaction

[Equation]
ATP + Acetate + Holo-[citrate (pro-3S)-lyase] <=> AMP + Diphosphate + Acetyl-[citrate (pro-3S)-lyase]

[Compounds]
ATP (C00002, C10H16N5O13P3)
Diphosphate (C00013, H4P2O7)
AMP (C00020, C10H14N5O7P)
Acetate (C00033, C2H4O2)
Holo-[citrate (pro-3S)-lyase] (C04298, HSR)
Acetyl-[citrate (pro-3S)-lyase] (C04334, C2H3OSR)

[Substrate-product pairs]
Acetate / Acetyl-[citrate (pro-3S)-lyase] (RC00012)
Holo-[citrate (pro-3S)-lyase] / Acetyl-[citrate (pro-3S)-lyase] (RC00039)

Name of this reaction: acetate:holo-[citrate-(pro-3S)-lyase] ligase (AMP-forming)
KEGG reaction R04449

[Enzymes]
[citrate (pro-3S)-lyase] ligase (EC 6.2.1.22)

[Orthologs]
[citrate (pro-3S)-lyase] ligase (citC, K01910): E. coli citC

[Cross-references]
RHEA: 23791
